# C1b-C5a:C1c+*+*-*+O5a+S2a:C1b-C1b
KEGG reaction class RC03439 (atom-type changes at the reaction centre, the different atoms and the matched atoms)

Substrate-product pairs
* Stearoyl-CoA / C27-Mycolipanoyl-[acp]
* Eicosanoyl-CoA / C32-Mycocerosyl-[acp]

Reactions
* Eicosanoyl-CoA + 4 Methylmalonyl-CoA + 8 NADPH + 8 H+ + Acyl-carrier protein <=> C32-Mycocerosyl-[acp] + 5 CoA + 4 CO2 + 8 NADP+ + 4 H2O (R11450)
* Stearoyl-CoA + 3 Methylmalonyl-CoA + 6 NADPH + 6 H+ + Acyl-carrier protein <=> C27-Mycolipanoyl-[acp] + 4 CoA + 3 CO2 + 6 NADP+ + 3 H2O (R11451)

Orthologs
* mycocerosic acid synthase [EC:2.3.1.111] (K11628)
* mycolipanoate synthase [EC:2.3.1.252] (K12432)
